Relations between molecules in a Homo sapiens pathway from INOH.
Pathway Commons derived these pairs by rule from the database's reactions. Any PMIDs belong to those reactions, and may not test the pair. Where INOH names a whole class, such as kinases, every member is listed, tested or not.

Each of L-Tetrahydro-folic acid, (6R)-5,10-methylenetetrahydrofolic acid is consumed under control of SHMT1, SHMT2.
Each of glycine, L-serine is consumed under control of SHMT1, SHMT2 [PMID 8505317, 8611185, 9038835].
L-Tetrahydro-folic acid is used to produce (6R)-5,10-methylenetetrahydrofolic acid, glycine.
glycine is used to produce L-Tetrahydro-folic acid; L-serine [PMID 8505317, 8611185, 9038835].
L-serine is used to produce glycine [PMID 8505317, 8611185, 9038835]; (6R)-5,10-methylenetetrahydrofolic acid.
(6R)-5,10-methylenetetrahydrofolic acid is used to produce L-Tetrahydro-folic acid, L-serine.
Each of SHMT1, SHMT2 controls production of (6R)-5,10-methylenetetrahydrofolic acid, L-Tetrahydro-folic acid; glycine [PMID 627563, 8505317, 8611185, 9038835]; L-serine [PMID 8505317, 8611185, 9038835].
L-Tetrahydro-folic acid reacts with L-serine.
glycine reacts with (6R)-5,10-methylenetetrahydrofolic acid.

Genes (2): SHMT1, SHMT2
Small molecules (4): (6R)-5,10-methylenetetrahydrofolic acid; L-Tetrahydro-folic acid; L-serine; glycine

Pathway: L-Tetrahydro-folic acid + L-Serine = 5,10-Methylene-tetrahydro-folic acid + Glycine + H2O ( Glycine and Serine metabolism )